A compound

Properties
Formula: C20H24FN3O4
Exact mass: 389.1751
Mol weight: 389.42

This compound is Balofloxacin.
KEGG compound C13906

Cross-references
CAS: 127294-70-6
PubChem: 854151
ChEBI: 34553
NIKKAJI: J597.415A
